Relations of Homo sapiens POGK in Comparative Toxicogenomics Database, through Pathway Commons
Gene-to-gene relations here were derived automatically, often by joining two papers through a shared chemical. They need not mean that one gene acts on the other.

POGK has its state changed by AQP7 [PMID 11972053, 32406909]; AQP9 [PMID 11972053, 19341753, 32406909]; AS3MT [PMID 28537708, 32406909]; CTSL [PMID 23968587, 32406909]; GSTO1 [PMID 16930657, 32406909]; PNP [PMID 12928150, 19248796, 32406909]; SLCO1B1 [PMID 16479312, 32406909].
POGK is affected by (+)-catechin [PMID 24763279]; Mercury [PMID 16823088]; Resveratrol [PMID 23557933]; aflatoxin B1 [PMID 19770486, 27153756]; all-trans-retinoic acid [PMID 33167477]; arsenite(3-) [PMID 32406909]; benzo[a]pyrene diol epoxide I [PMID 20018196, 20382639]; cadmium atom [PMID 35301059]; cobalt dichloride [PMID 19320972]; cyclosporin A [PMID 19770486, 20106945]; ethyl methanesulfonate [PMID 23649840]; formaldehyde [PMID 20655997, 23649840]; lead(0) [PMID 19921347]; methyl methanesulfonate [PMID 23649840]; silicon dioxide [PMID 25351596]; sunitinib [PMID 31533062]; trichostatin A [PMID 28542535]; valproic acid [PMID 23179753, 25979313].
POGK is in a complex with G3BP1.